abscisic acid biosynthesis (MetaCyc pathway)

5 reactions in ModelSEED biochemistry, ordered through shared intermediates.

1. Violaxanthin <=> trans-neoxanthin
  NSY, rxn26507; EC 5.3.99.9
2. trans-neoxanthin <=> 9'-cis-Neoxanthin
  neoxanthin isomerase, rxn24593; EC 5.2.1.-
3. O2 + 9'-cis-Neoxanthin => Xanthoxin + C25-Allenic-apo-aldehyde
  9'-cis-Neoxanthin:9-cis-epoxycarotenoid dioxygenase, rxn04761; EC 1.13.11.51
4. NAD + Xanthoxin <=> NADH + H+ + Abscisic aldehyde
  xanthoxin:NAD+ oxidoreductase, rxn04763; EC 1.1.1.288
5. H2O + O2 + Abscisic aldehyde => H2O2 + H+ + (-)-ABA
  abscisic-aldehyde:oxygen oxidoreductase, rxn04766; EC 1.2.3.14

Classes: Abscisic Acid Biosynthesis; Sesquiterpenoid Biosynthesis; Plant Hormone Biosynthesis; Hormone Biosynthesis; Terpenoid Biosynthesis; Secondary Metabolite Biosynthesis

Contains: neoxanthin biosynthesis